Sodium- and chloride-dependent creatine transporter 1 (gene SLC6A8, UniProt P48029, HMDBP02873, locus Xq28); also called CT1, Creatine transporter 1, Solute carrier family 6 member 8

Organism: Homo sapiens
Location: Membrane; Multi-pass membrane protein
General function: Involved in neurotransmitter:sodium symporter activity
Specific function: Required for the uptake of creatine in muscles and brain.
Domains: SNF (PF00209)

Associated metabolites
Sodium; Creatine (PMID 16763899, 16849631, 16949212, 17385170, 17486546)

Gene Ontology
Biological process: creatine metabolic process; muscle contraction; cellular nitrogen compound metabolic process
Cellular component: plasma membrane; integral to membrane; integral to plasma membrane
Component: integral to plasma membrane; integral to membrane; intrinsic to membrane; membrane part; membrane; cell part
Function: creatine:sodium symporter activity; creatine transporter activity; cofactor transporter activity; neurotransmitter transporter activity; transmembrane transporter activity; transporter activity; neurotransmitter:sodium symporter activity
Molecular function: choline transmembrane transporter activity; neurotransmitter:sodium symporter activity; creatine:sodium symporter activity
Process: transport; establishment of localization; neurotransmitter transport

References
PMID 15489334, PMID 18691976, PMID 7953292, PMID 7945388, PMID 8661155, PMID 11898126, PMID 12210795, PMID 15154114, PMID 18515020